Organism: Homo sapiens
Source: TRRUST v2
Content: regulatory links found by sentence-based text mining and checked by hand

Targets, direction not stated (1):
- ITGB1 (integrin subunit beta 1): PMID 21501586

Transcription factor: HOXD1 (homeobox D1)
